One subsystem of iHN637, a genome-scale metabolic model of Clostridium ljungdahlii DSM 13528: 1 reaction.

- CO2 + H2O <=> H+ + Bicarbonate in the cytosol. HCO3 equilibration reaction (EC 4.2.1.1), no gene assigned.

Subsystem: Other